MNXR166905: serine C-palmitoyltransferase

Reaction: octadecanoyl-CoA (MNXM1104352) + H(+) (MNXM1) + L-serine (MNXM737787) = CO2 (MNXM13) + 3-oxoeicosasphinganine (MNXM14540) + CoA (MNXM727276)
Mass and charge balanced.
Compounds:
- octadecanoyl-CoA (MNXM1104352; chebi:57394), C39H66N7O17P3S, charge -4, SMILES CCCCCCCCCCCCCCCCCC(=O)SCCNC(=O)CCNC(=O)[C@H](O)C(C)(C)COP(=O)([O-])OP(=O)([O-])OC[C@H]1O[C@@H](N2C=NC3=C2N=CN=C3N)[C@H](O)[C@@H]1OP(=O)([O-])[O-]
- H(+) (MNXM1; mnx:PROTON), H, charge 1, SMILES [H+]
- L-serine (MNXM737787; chebi:33384), C3H7NO3, charge 0, SMILES [NH3+][C@@H](CO)C(=O)[O-]
- CO2 (MNXM13; chebi:16526), CO2, charge 0, SMILES O=C=O
- 3-oxoeicosasphinganine (MNXM14540; chebi:65073), C20H42NO2, charge 1, SMILES CCCCCCCCCCCCCCCCCC(=O)[C@@H]([NH3+])CO
- CoA (MNXM727276; chebi:57287), C21H32N7O16P3S, charge -4, SMILES CC(C)(COP(=O)([O-])OP(=O)([O-])OC[C@H]1O[C@@H](N2C=NC3=C2N=CN=C3N)[C@H](O)[C@@H]1OP(=O)([O-])[O-])[C@@H](O)C(=O)NCCC(=O)NCCS
EC numbers: 2.3.1.50 (serine C-palmitoyltransferase)

The same reaction in each source database:
- MetaCyc RXN-20396: stearoyl-CoA + L-serine + H+ => C20 3-dehydrosphinganine + CO2 + coenzyme A
- Rhea 33683: octadecanoyl-CoA + L-serine + H(+) = 3-oxoeicosasphinganine + CO2 + CoA
